PTPN11 (Homo sapiens): relations recorded in Comparative Toxicogenomics Database
Gene-to-gene relations here were derived automatically, often by joining two papers through a shared chemical. They need not mean that one gene acts on the other.

PTPN11 changes the state of JAK1 [PMID 7514165, 7777519, 8156998, 8232552, 8943354, 10022928 and 6 more]; PARP1 [PMID 24333736]; STAT3 [PMID 12087100, 14764663, 19632985, 20671117, 21098725, 24333736 and 3 more].
PTPN11 controls expression of CCNA2 [PMID 32417439]; CCND3 [PMID 9390691, 10072077, 32417439]; CD14 [PMID 32417439]; ITGAM [PMID 32417439]; MKI67 [PMID 32417439]; PCNA [PMID 32417439]; RB1 [PMID 32417439]; ROCK1 [PMID 32417439].
PTPN11 has its expression controlled by NOG [PMID 27188386].
PTPN11 has its state changed by AQP7 [PMID 11972053, 32406909]; AQP9 [PMID 11972053, 19341753, 32406909]; ARSB [PMID 29794138]; AS3MT [PMID 28537708, 32406909]; CD36 [PMID 27572461, 35380827]; COL1A1; CTSL [PMID 23968587, 32406909]; GSTO1 [PMID 16930657, 32406909]; HLA-G; OGA; PNP [PMID 12928150, 19248796, 32406909]; SLC22A11 [PMID 20639259, 27572461, 35835357]; SLC22A12 [PMID 20639259, 27572461, 35835357]; SLCO1B1 [PMID 16479312, 32406909].
PTPN11 is affected by Arsenic Trioxide [PMID 19763917]; Glyphosate [PMID 31295307]; N-methyl-4-phenylpyridinium [PMID 12710931]; Resveratrol [PMID 23557933, 26482867, 26911335]; Schiff base [PMID 22864521]; Vincristine [PMID 23649840]; afimoxifene [PMID 17272397]; all-trans-retinoic acid [PMID 32417439, 33167477]; anthranilic acid [PMID 22864521]; arsenite(3-) [PMID 32406909]; atrazine [PMID 22378314]; benzo[a]pyrene [PMID 26314263, 30157460]; benzo[a]pyrene diol epoxide I [PMID 19150397]; benzo[e]pyrene [PMID 30157460]; bortezomib [PMID 20977926]; caffeine [PMID 35688186]; capillarisin [PMID 24333736]; chondroitin sulfate; cobalt dichloride [PMID 19376846, 26314263]; copper(II) sulfate [PMID 19549813]; cyclosporin A [PMID 20106945]; dorsomorphin [PMID 27188386]; enzyme inhibitor [PMID 23301498]; fluorocarbon [PMID 27572461]; formaldehyde [PMID 23649840].
PTPN11 is affected by geldanamycin [PMID 26705709]; gemcitabine [PMID 17039268]; ivermectin [PMID 32959892]; menadione [PMID 20044591]; methapyrilene [PMID 30157460]; methyl methanesulfonate [PMID 23649840]; methylmercury chloride [PMID 26272509, 27188386, 28001369]; methylmercury(1+) [PMID 26314263]; ochratoxin A [PMID 26314263]; paracetamol [PMID 21420995, 22230336]; perfluorobutanesulfonic acid; perfluorobutyric acid; perfluorodecanoic acid; perfluorododecanoic acid; perfluoroheptanoic acid; perfluorohexanesulfonic acid; perfluorohexanoic acid; perfluorononanoic acid; perfluorooctane-1-sulfonic acid [PMID 27572461]; perfluorooctanoic acid; perfluoroundecanoic acid; polychlorobiphenyl [PMID 21334430]; silicon dioxide [PMID 25351596]; sodium arsenite [PMID 12679051]; succimer [PMID 26378955].
PTPN11 is affected by tributylstannane [PMID 26314263]; valproic acid [PMID 23527032].
PTPN11 is in a complex with BTK; G3BP1; SYK; VAV1.